NprX peptide
KEGG compound C21238

Properties
- Sequence: Ser Lys Pro Asp Ile Val Gly
- Type: Peptide
- Organism: Bacillus thuringiensis [BTN:BTF1_00715]

Pathways
- Quorum sensing (map02024)

Cross-references
- PubChem: 316933519
